Organism: Homo sapiens
Source: UniProt family, family

Members (5):
IDH1, IDH2, IDH3A, IDH3B, IDH3G

Category: Isocitrate and isopropylmalate dehydrogenases